# galactan degradation locus of Bacteroides thetaiotaomicron (PUL0304)

Experimentally studied polysaccharide utilization locus (dbCAN-PUL).
Substrate: galactan
Direction: degradation
Organism: Bacteroides thetaiotaomicron
Genome: AE015928.1 , 6116237-6129985
Loci: BT_4667-BT_4673
Evidence: RT-qPCR, isothermal titration calorimetry, enzyme activity assay, gene deletion mutant and growth assay
PMID: 29255254
CAZyme families: GH2,GH53
Paper: Dietary pectic glycans are degraded by coordinated enzyme pathways in human colonic Bacteroides. 29255254, Nat Microbiol. 2018 Feb;3(2):210-219. doi: 10.1038/s41564-017-0079-1. Epub 2017 Dec 18.

The major nutrients available to human colonic Bacteroides species are glycans, exemplified by pectins, a network of covalently linked plant cell wall polysaccharides containing galacturonic acid (GalA). Metabolism of complex carbohydrates by the Bacteroides genus is orchestrated by polysaccharide utilization loci (PULs). In Bacteroides thetaiotaomicron, a human colonic bacterium, the PULs activated by different pectin domains have been identified; however, the mechanism by which these loci contribute to the degradation of these GalA-containing polysaccharides is poorly understood. Here we show that each PUL orchestrates the metabolism of specific pectin molecules, recruiting enzymes from two previously unknown glycoside hydrolase families. The apparatus that depolymerizes the backbone of rhamnogalacturonan-I is particularly complex. This system contains several glycoside hydrolases that trim the remnants of other pectin domains attached to rhamnogalacturonan-I, and nine enzymes that contribute to the degradation of the backbone that makes up a rhamnose-GalA repeating unit. The catalytic properties of the pectin-degrading enzymes are optimized to protect the glycan cues that activate the specific PULs ensuring a continuous supply of inducing molecules throughout growth. The contribution of Bacteroides spp. to metabolism of the pectic network is illustrated by cross-feeding between organisms.

Genes in order:

BT_4667, 1-2448 (-): CAZyme, GH2
BT_4668, 2459-3520 (-): CAZyme, GH53
BT_4669, 3531-5243 (-): conserved hypothetical protein
BT_4670, 5255-6829 (-): transporter, TC 8.A.46.1.1
BT_4671, 6880-9858 (-): transporter, TC 1.B.14.6.1
BT_4672, 9861-10085 (-): hypothetical protein
BT_4673, 10201-13749 (-): transcription factor, HTH_AraC,HTH_AraC,HTH_AraC,DBD-SUPERFAMILY + 0036286,DBD-SUPERFAMILY + 0035607,DBD-SUPERFAMILY + 0035607